3,6-Anhydrogalactose
KEGG compound C06474
Also called: 3,6-Anhydro-D-galactose

[Properties]
* Formula: C6H10O5
* Exact mass: 162.0528
* Mol weight: 162.14

[Pathways]
* Galactose metabolism (map00052)

[Classification]
* Compounds with biological roles > Carbohydrates > Monosaccharides > Aldoses

[Cross-references]
* CAS: 14122-18-0
* PubChem: 8706
* ChEBI: 27861
* NIKKAJI: J851.289B
